Pathway figure: Under pathologic circumstances, pericytes present stemness or trans-differentiation potential
Paper: Targeting pericytes for neurovascular regeneration. Mohammad Hossein Geranmayeh, et al. Cell Commun Signal. 2019;17:26. PMC6425710, Fig. 2
Automatic matches of the figure's words to Homo sapiens gene names (unchecked): SOX2, MAP2, GFAP, OLIG2, PDGFRB, CD44, CD34, VCAM1, CDH5

Caption: Under pathologic circumstances, pericytes present stemness or trans-differentiation potential. Brain injury induces pericytes to leave capillary and achieve microglial phenotype while pericyte marker expression retains. After ischemic stroke, the suppression of the pericytes aPKC-CBP signaling pathway contributes in reemergence of induced neural precursors markers 3 days post-stroke. However, iSCs generation in ischemic regions pericytes is plausible by co-expressing MSCs, Neural stem/progenitor cells, and vascular lineage markers along with pericytes markers. Utilization of neural- or endothelial-conditioned medium on iPCs culture in vitro leads to neural or vascular lineage generation
